A drug

Properties
Formula: (C21H27NO)2. C23H16O6
Exact mass: 1006.5132
Mol weight: 1007.2599

Efficacy
Anti-emetic

Pathways of the targets
Neuroactive ligand-receptor interaction (hsa04080)
Cholinergic synapse (hsa04725)

This drug is Diphenidol pamoate (USAN).
KEGG drug D03859

Classification
Target-based classification of drugs > G Protein-coupled receptors > Rhodopsin family > Acetylcholine (muscarinic) > CHRM

Comment
Chemical structure group: DG02880
Product (DG02880): D01318<JP>

Cross-references
CAS: 26363-46-2
PubChem: 17397944
LigandBox: D03859
